Atp5pf (MGI:MGI:107777)
Organism: Mus musculus
Type: Gene Ontology causal activity model

Other statements:
- Atp5pf (located in mitochondrial inner membrane) [high throughput direct assay: PMID 12865426]
- Atp5pf (located in mitochondrion (part of brain)) [high throughput direct assay: PMID 14651853]
- Atp5pf (located in mitochondrion (part of heart)) [high throughput direct assay: PMID 14651853]
- Atp5pf (located in mitochondrion (part of liver)) [high throughput direct assay: PMID 14651853]
- Atp5pf (located in mitochondrion (part of metanephros)) [high throughput direct assay: PMID 14651853]
- Atp5pf (located in mitochondrion) [high throughput direct assay: PMID 18614015]